EC 4.1.1.65: phosphatidylserine decarboxylase (BRENDA) (part 2 of 3)
Reaction: phosphatidyl-L-serine = phosphatidylethanolamine + CO2

Protein in Plasmodium knowlesi: studied in [Choi 2012]; PKH_072580 (B3L2V1) [Choi 2015, Choi 2018]
Natural substrates and products in Plasmodium knowlesi: Phosphatidyl-L-serine -> Phosphatidylethanolamine + CO2 [Choi 2012]
Inhibitors (-) in Plasmodium knowlesi: phosphatidylinositol [Choi 2012]
Localisation in Plasmodium knowlesi: membrane (the enzyme is equally distributed between membrane and soluble fractions) [Choi 2012]; soluble (the enzyme is equally distributed between membrane and soluble fractions) [Choi 2012]
Post-translational modification in Plasmodium knowlesi: acylation (the pyruvoyl moiety is detected at the N-termini of alpha-subunits) [Choi 2015]; proteolytic modification (the post-translational processing is inhibited by the serine protease inhibitor, phenylmethylsulfonyl fluoride. Residues Asp139, His198, and Ser308 are all essential for endoproteolytic processing of PSD, which occurs in cis. Within the GS(S/T) motif found in all PSDs, the Gly307 residue is also essential, but the Ser/Thr309 is nonessential) [Choi 2015]
Variants in Plasmodium knowlesi: D139A (mutation prevents processing of the proenzyme) [Choi 2015]; D139N (mutation prevents processing of the proenzyme) [Choi 2015]; G307A (mutation eliminates processing) [Choi 2015]; G307P (mutation eliminates processing) [Choi 2015]; H195A (mutation produces significant levels of enzyme processing, although the level of the beta-subunit is reduced compared with wild-type) [Choi 2015]; H195A/H198A (mutation prevents processing of the proenzyme) [Choi 2015]; H198A (mutation prevents processing of the proenzyme) [Choi 2015]; S*308A (mutation eliminates processing) [Choi 2015]; S*308T (mutation eliminates processing) [Choi 2015]; S309A (proenzyme is processed comparably to wild-type, modest reductions in catalytic activity) [Choi 2015]; S309T (proenzyme is processed comparably to wild-type, modest reductions in catalytic activity) [Choi 2015]
Subunits in Plasmodium knowlesi: x * 41524, calculated from amino acid sequence [Choi 2012]; x * 43000, proenzyme [Choi 2012]
Molecular weight in Plasmodium knowlesi: 41524 Da (x * 41524, calculated from amino acid sequence) [Choi 2012]; 43000 Da (x * 43000, proenzyme) [Choi 2012]
Cloning in Plasmodium knowlesi: expressed in Saccharomyces cerevisiae, Escherichia coli strain BL21 and Escherichia coli strain Rosetta [Choi 2012]; expression in Escherichia coli [Choi 2015]
Application in Plasmodium knowlesi: analysis (development of a fluorescence-based assay for selectively monitoring production of phosphatidylethanolamine in reactions using a maltose-binding protein fusion with Plasmodium knowlesi PSD as the enzyme. The product detection by fluorescence occurs after the lipid reacts with a water-soluble distyrylbenzene-bis-aldehyde and provides strong discrimination against the phosphatidylserine substrate. The assay is amenable to application in 96- and 384-well microtiter plates) [Choi 2018]
Names used in Plasmodium knowlesi: PSD [Choi 2012, Choi 2015]; PKH_072580 [Choi 2015]

Protein in Mus musculus: studied in [Suda 1974, Zborowski 1983, Voelker 1997, Steenbergen 2005, Vance 2008, Hoerl 2011]
Natural substrates and products in Mus musculus: Phosphatidyl-L-serine -> Phosphatidylethanolamine + CO2 (disruption of the phosphatidylserine decarboxylase gene in mice causes embryonic lethality and mitochondrial defects) [Steenbergen 2005]; Phosphatidyl-L-serine -> Phosphatidylethanolamine + CO2 [Vance 2008]
Substrates and products in Mus musculus: Phosphatidyl-L-serine -> Phosphatidylethanolamine + CO2 [Suda 1974, Zborowski 1983, Voelker 1997, Hoerl 2011]
Inhibitors (-) in Mus musculus: cycloserine [Suda 1974]; D-penicillamine [Suda 1974]; deoxypyridoxine (reversion by pyridoxal phosphate) [Suda 1974]; hydroxylamine [Suda 1974]; Isonicotinic acid hydrazide [Suda 1974]; L-Penicillamine [Suda 1974]; Thiosemicarbazide [Suda 1974]
KM in Mus musculus: 6.5 mM for phosphatidylserine [Suda 1974]
Specific activity in Mus musculus: 0.0035 µmol/min/mg [Suda 1974]
Localisation in Mus musculus: mitochondrial inner membrane [Suda 1974, Voelker 1997]; membrane (external side of the inner membrane) [Zborowski 1983]; mitochondrial inner membrane (external side of the inner membrane) [Zborowski 1983]; membrane [Voelker 1997]; mitochondrion [Vance 2008, Hoerl 2011]
Source tissue in Mus musculus: liver [Suda 1974, Zborowski 1983]; 3T3-L1 cell [Hoerl 2011]
Variants in Mus musculus: Psd+/- (mice appear normal) [Vance 2008]; Psd-/- (PSD-deficient mice do not survive beyond embryonic day 9) [Vance 2008]
Molecular weight in Mus musculus: 65000 Da (gel filtration in presence of 4 mM EDTA) [Suda 1974]
Storage in Mus musculus: -20°C, in 0.02 M maleate buffer, pH 5.8, 4 mM EDTA, more than 90% loss of activity after 7 days [Suda 1974]
Names used in Mus musculus: PS decarboxylase [Vance 2008]; PSD [Vance 2008, Hoerl 2011]

Protein in Plasmodium falciparum: Q9GPP8 (parasite-encoded enzyme in human erythrocytes) [Baunaure 2004]; Q9GPP8 [Choi 2016]
Substrates and products in Plasmodium falciparum: Phosphatidyl-L-serine -> Phosphatidylethanolamine + CO2 [Baunaure 2004]
Activators (+) in Plasmodium falciparum: Triton X-100 (enzyme activity depends on presence of Triton X-100, optimum concentration 0.052%) [Baunaure 2004]
Inhibitors (-) in Plasmodium falciparum: 7-chloro-N-(4-ethoxyphenyl)-4-quinolinamine (inhibitor with potent activity against Plasmodium falciparum, and low toxicity toward mammalian cells) [Choi 2016]; 7-chloro-N-(4-propylphenyl)-4-quinolinamine (0.01 mM, 29% inhibition, 0.1 mM, 76% inhibition of catalysis. Compound inhibits PSD activity and blocks Plasmodium falciparum blood stage development in the malaria murine model) [Choi 2016]
KM in Plasmodium falciparum: 63 mM for phosphatidyl-L-serine (pH 6.8, recombinant enzyme) [Baunaure 2004]
Function in Plasmodium falciparum: physiological function (enzyme is able to complement a Saccharomyces cerevisiae PSD mutant lacking PSD1 and PSD2 and DPL1 activities) [Choi 2016]
Localisation in Plasmodium falciparum: membrane [Baunaure 2004]; membrane (PSD is catalytically active in both soluble and membrane fractions, with a membrane/soluble distribution of 3/1) [Choi 2016]; soluble (PSD is catalytically active in both soluble and membrane fractions, with a membrane/soluble distribution of 3/1) [Choi 2016]
Post-translational modification in Plasmodium falciparum: proteolytic modification (amino acids between positions 40 and 70 are critical for proenzyme processing and decarboxylase activity) [Choi 2016]
Variants in Plasmodium falciparum: G315A (no processing of pro-enzyme, pro-enzyme is inactive) [Baunaure 2004]; G315A/S316A (no processing of pro-enzyme, pro-enzyme is inactive) [Baunaure 2004]; S316A (no processing of pro-enzyme) [Baunaure 2004]; S316T (no processing of pro-enzyme) [Baunaure 2004]; V314L/S317T (processing occurs to a slightly greater extent as in wild type, enzyme is twice as active) [Baunaure 2004]; amino acids between positions 40 and 70 are critical for proenzyme processing and decarboxylase activity. During progressive removal of 10 amino acid segments between positions 1 and 70 of PSD, deletions up to residue 50 do not reduce the ability of the enzyme to complement a Saccharomyces cerevisiae mutant. Deletions of the first 60 or 70 residues result in loss of complementation in both solid and liquid media [Choi 2016]
Subunits in Plasmodium falciparum: x * 42600, deduced from gene sequence, x * 35000, SDS-PAGE [Baunaure 2004]
Molecular weight in Plasmodium falciparum: 35000 Da (x * 42600, deduced from gene sequence, x * 35000, SDS-PAGE) [Baunaure 2004]; 42600 Da (x * 42600, deduced from gene sequence, x * 35000, SDS-PAGE) [Baunaure 2004]
pH optimum in Plasmodium falciparum: 6.8 (strictly pH-dependent) [Baunaure 2004]
Application in Plasmodium falciparum: analysis (use of the complementation of a Saccharomyces cerevisiae mutant for screening inhibitors) [Choi 2016]

Protein in Arabidopsis thaliana: studied in [Voelker 1997, Rontein 2003]; PSD3 (A4GNA8), PSD2 (F4KAK5), PSD1 (Q84V22) [Nerlich 2007]
Substrates and products in Arabidopsis thaliana: Phosphatidyl-L-serine -> Phosphatidylethanolamine + CO2 [Voelker 1997, Nerlich 2007]
Localisation in Arabidopsis thaliana: endoplasmic reticulum [Nerlich 2007]; microsome [Nerlich 2007]; mitochondrion [Nerlich 2007]; tonoplast [Nerlich 2007]
Source tissue in Arabidopsis thaliana: flower [Nerlich 2007]; leaf [Nerlich 2007]; root [Nerlich 2007]; stem [Nerlich 2007]
Variants in Arabidopsis thaliana: enzyme knockout mutant, 6- to 9fold more mitochondrial enzyme mRNA and 9fold more mitochondrial enzyme activity, total enzyme activity in membranes is unchanged [Rontein 2003]; triple mutant, psd1 psd2 psd3 is totally devoid of PS decarboxylase activity [Nerlich 2007]
Cloning in Arabidopsis thaliana: expressed in Escherichia coli EH150 cells [Nerlich 2007]
Names used in Arabidopsis thaliana: PS decarboxylase [Nerlich 2007]; PSD1 [Nerlich 2007]; PSD2 [Nerlich 2007]; PSD3 [Nerlich 2007]

Protein in Clostridium butyricum: barely detectable [Silber 1981]; ATCC 19398 [Verma 1985]
Substrates and products in Clostridium butyricum: Phosphatidyl-L-serine -> Phosphatidylethanolamine + CO2 [Silber 1981, Verma 1985]
Metals and ions in Clostridium butyricum: Ba2+ (247% stimulation at 15 mM) [Verma 1985]; Ca2+ (170% stimulation at 15 mM) [Verma 1985]; Mg2+ (102% stimulation at 15 mM) [Verma 1985]; Mn2+ (24% stimulation at 15 mM) [Verma 1985]
Activators (+) in Clostridium butyricum: optimal activity under anaerobic conditions [Verma 1985]
Inhibitors (-) in Clostridium butyricum: Cu2+ [Verma 1985]; hydroxylamine [Verma 1985]; ionic detergents (e.g. SDS or cetyl trimethylammonium bromide, strong) [Verma 1985]; NEM [Verma 1985]; nonionic detergents (e.g. Brij 35 or Tween 80, partial) [Verma 1985]; p-hydroxymercuribenzoate [Verma 1985]
Localisation in Clostridium butyricum: membrane [Verma 1985]
pH optimum in Clostridium butyricum: 6.8 [Verma 1985]

Protein in Toxoplasma gondii: studied in [Gupta 2012, Hartmann 2014]
Natural substrates and products in Toxoplasma gondii: Phosphatidyl-L-serine -> Phosphatidylethanolamine + CO2 (liposomal phosphatidyl-L-serine) [Gupta 2012]; Phosphatidyl-L-serine -> Phosphatidylethanolamine + CO2 [Hartmann 2014]
KM in Toxoplasma gondii: 0.067 mM for phosphatidyl-L-serine (in 60 mM potassium phosphate (pH 6.8), 0.17 M sucrose, 0.35 mM phenylmethylsulfonyl fluoride, 2 mM EDTA, 0.5 mM 2-mercaptoethanol, at 37°C) [Gupta 2012]
Function in Toxoplasma gondii: physiological function (isoform PSD1 reduces externalized phosphatidylserine on host cells, enabling evasion of phagocytosis) [Gupta 2012]; physiological function (the enzyme is required for an optimal parasite growth and replication) [Hartmann 2014]
Expression in Toxoplasma gondii: up-regulated (the specific enzyme activity increases by 3fold during the replication of Toxoplasma gondii) [Gupta 2012]
Localisation in Toxoplasma gondii: soluble [Gupta 2012]; vacuole (parasitophorous vacuole) [Gupta 2012]; mitochondrion [Hartmann 2014]
Subunits in Toxoplasma gondii: x * 108000, proenzyme, calculated from amino acid sequence [Gupta 2012]; heterodimer (1 * 32000 + 1 *6000, calculated from amino acid sequence) [Hartmann 2014]
Molecular weight in Toxoplasma gondii: 108000 Da (x * 108000, proenzyme, calculated from amino acid sequence) [Gupta 2012]; 32000 Da (1 * 32000 + 1 *6000, calculated from amino acid sequence) [Hartmann 2014]
Names used in Toxoplasma gondii: PSD1 [Gupta 2012, Hartmann 2014]; type I PtdSer decarboxylase [Hartmann 2014]

Protein in Bos taurus: calf [Percy 1983]
Substrates and products in Bos taurus: Phosphatidyl-L-serine -> Phosphatidylethanolamine + CO2 [Percy 1983]
Metals and ions in Bos taurus: no requirement for divalent metal ions [Percy 1983]
Activators (+) in Bos taurus: Cutsum (maximal activity in presence of 0.1% cutsum) [Percy 1983]; sodium taurocholate (maximal activity in presence of 0.1% sodium taurocholate) [Percy 1983]
Inhibitors (-) in Bos taurus: hydroxylamine [Percy 1983]; p-hydroxymercuribenzoate [Percy 1983]
KM in Bos taurus: 2.4 mM for phosphatidylserine [Percy 1983]
Localisation in Bos taurus: mitochondrial inner membrane (inner membrane) [Percy 1983]
Source tissue in Bos taurus: brain [Percy 1983]
pH optimum in Bos taurus: 7 [Percy 1983]
pH range in Bos taurus: 6-8.5 (pH 6.0: about 35% of maximal activity, pH 8.5: about 50% of maximal activity) [Percy 1983]
Temperature optimum in Bos taurus: 37-40 °C [Percy 1983]
Temperature range in Bos taurus: 35-50 °C (35°C: about 60% of maximal activity, 50°C: about 25% of maximal activity) [Percy 1983]

Protein in Cricetulus griseus: studied in [Igarashi 1995, Kuge 1996, Dowhan 1997, Bleijerveld 2007]
Substrates and products in Cricetulus griseus: Phosphatidyl-L-serine -> Phosphatidylethanolamine + CO2 (localization of the phosphatidylserine-specific binding site in the enzyme) [Igarashi 1995]; Phosphatidyl-L-serine -> Phosphatidylethanolamine + CO2 [Kuge 1996, Dowhan 1997]; Phosphatidyl-L-serine -> Phosphatidylethanolamine + CO2 (phosphatidyl-L-serine species with a 20:4 fatty acid on the sn-2 position are preferentially decarboxylated) [Bleijerveld 2007]
Localisation in Cricetulus griseus: mitochondrial inner membrane [Kuge 1996]; microsome [Bleijerveld 2007]; mitochondrion [Bleijerveld 2007]
Source tissue in Cricetulus griseus: ovary [Igarashi 1995, Kuge 1996, Dowhan 1997]; CHO-K1 cell [Bleijerveld 2007]
Subunits in Cricetulus griseus: dimer (1 * 3545, alpha, + 1 * 44172, beta) [Dowhan 1997]
Molecular weight in Cricetulus griseus: 44172 Da (1 * 3545, alpha, + 1 * 44172, beta) [Dowhan 1997]
Cloning in Cricetulus griseus: the 46000 Da pssC gene product is converted into mature phosphatidylserine decarboxylase through multiple steps of post-translational processing [Kuge 1996]
Names used in Cricetulus griseus: PSD [Bleijerveld 2007]

Protein in Homo sapiens: studied in [Voelker 1997, Dowhan 1997, Forbes 2007, Chen 2018]
Natural substrates and products in Homo sapiens: phosphatidyl-L-serine -> ? (important enzyme in the synthesis of phosphatidylethanolamine) [Voelker 1997]
Substrates and products in Homo sapiens: Phosphatidyl-L-serine -> Phosphatidylethanolamine + CO2 [Voelker 1997, Dowhan 1997, Forbes 2007]
Inhibitors (-) in Homo sapiens: DMSO has no discernable effect on product formation [Forbes 2007]
KM in Homo sapiens: 0.09 mM for phosphatidyl-L-serine (in 100 mM potassium phosphate, pH 6.8, 10 mM EDTA, and 0.05% Triton X-100) [Forbes 2007]
Localisation in Homo sapiens: mitochondrion [Forbes 2007]
Source tissue in Homo sapiens: MDA-MB-231 cell [Chen 2018]; SUM-159PT cell [Chen 2018]
Stability in Homo sapiens: stable upon acid quenching with 69 mM HCl [Forbes 2007]
Storage in Homo sapiens: -80°C, 72 h, remains stable [Forbes 2007]
Cloning in Homo sapiens: expressed in HEK 293F cells [Forbes 2007]
Application in Homo sapiens: medicine (phosphatidylserine decarboxylase PISD is downregulated by 8fold in migratory cells. Breast cancer cells overexpressing PISD exhibit reduced tumor-initiating potential in a high-throughput microfluidic mammosphere device and mouse xenograft model) [Chen 2018]
Names used in Homo sapiens: PISD [Forbes 2007]

Protein in Candida albicans: studied in [Chen 2010]; PSD1 (Q5ABC5), PSD2 (Q5AK66) [Khandelwal 2018]
Substrates and products in Candida albicans: Phosphatidyl-L-serine -> Phosphatidylethanolamine + CO2 [Chen 2010]
Function in Candida albicans: malfunction (psd1 and psd2 deletion mutants exhibit defects in filamentous growth) [Chen 2010]; physiological function (phosphatidylserine decarboxylase is essential for cell wall integrity and virulence in Candida albicans) [Chen 2010]; physiological function (the plasma membrane of a isoforms Psd1/Psd2 double mutant strain displays increased membrane fluidity and reduced plasma membrane dipole potential. In comparison to wild-type, the apparent phase transition temperature is reduced by about 3°C in the mutant strain. The mutant shows high diffusion of fluorescent dye rhodamine 6G and radiolabelled fluconazole, resulting in an increased drug accumulation in the mutant cells, and in an increased susceptibility to azoles) [Khandelwal 2018]; physiological function (the plasma membrane of isoforms Psd1/Psd2 double mutant strain displays increased membrane fluidity and reduced plasma membrane dipole potential. In comparison to wild-type, the apparent phase transition temperature is reduced by about 3°C in the mutant strain. The mutant shows high diffusion of fluorescent dye rhodamine 6G and radiolabelled fluconazole, resulting in an increased drug accumulation in the mutant cells, and in an increased susceptibility to azoles) [Khandelwal 2018]
Names used in Candida albicans: PS decarboxylase [Chen 2010]; PSD [Chen 2010]; PSD1 [Khandelwal 2018]; PSD2 [Khandelwal 2018]

Protein in Avena sativa: studied in [Larsson 2006]
Substrates and products in Avena sativa: Phosphatidyl-L-serine -> Phosphatidylethanolamine + CO2 [Larsson 2006]
Localisation in Avena sativa: endoplasmic reticulum [Larsson 2006]; mitochondrion [Larsson 2006]
Source tissue in Avena sativa: root [Larsson 2006]
Molecular weight in Avena sativa: 35000 Da (SDS-PAGE) [Larsson 2006]
Names used in Avena sativa: PS decarboxylase [Larsson 2006]; PSD1 [Larsson 2006]

Protein in Sinorhizobium meliloti 1021: psd (Q9FDI9) [Vences-Guzman 2008]
Natural substrates and products in Sinorhizobium meliloti 1021: Phosphatidyl-L-serine -> Phosphatidylethanolamine + CO2 [Vences-Guzman 2008]
Variants in Sinorhizobium meliloti 1021: CS111 mutant (pss-deficient mutant, forms fewer nodules than the wild type on its alfalfa host plant. Membrane lipid composition between mutants and wild type differs) [Vences-Guzman 2008]; MAV01 mutant (MAV01/pRK404, MAV01/pTB2086. Sinorhizobial psd gene is deleted, accumulated PS to about 20% of total lipids when grown in complex growth medium, forms fewer nodules than the wild type on its alfalfa host plant. Nodule formation in the mutant MAV01 sets in about 20 days later than that in the wild type. Leaves of alfalfa plants inoculated with the mutant MAV01 are yellowish, indicating that the plants are starved for nitrogen. Membrane lipid composition between mutants and wild type differs) [Vences-Guzman 2008]; properties of PE-deficient mutants lacking either Pss or Psd are compared with those of the Sinorhizobium meliloti wild type. Mutants deficient in phosphatidylserine decarboxylase, accumulate phosphatidylserine and are strongly affected during symbiosis with alfalfa. PE-deficient mutants grow in a wild-type-like manner on many complex media, they are unable to grow on minimal medium containing high phosphate concentrations. The psd-deficient mutant can grow on minimal medium containing low concentrations of inorganic phosphate, while the pss-deficient mutant can not. Addition of choline to the minimal medium rescued growth of the pss-deficient mutant, CS111, to some extent but inhibited growth of the psd-deficient mutant, MAV01 [Vences-Guzman 2008]
Names used in Sinorhizobium meliloti 1021: Phosphatidylserine decarboxylase [Vences-Guzman 2008]; PS decarboxylase [Vences-Guzman 2008]; PSD [Vences-Guzman 2008]

Protein in Komagataella pastoris: studied in [Wriessnegger 2009]
Substrates and products in Komagataella pastoris: Phosphatidyl-L-serine -> Phosphatidylethanolamine + CO2 [Wriessnegger 2009]
Function in Komagataella pastoris: malfunction (deletion of isoform PSD1 causes loss of PSD activity in mitochondria, a severe growth defect on minimal media, and depletion of cellular and mitochondrial phosphatidylethanolamine levels. This defect cannot be compensated by Psd2p. In the homogenate of psd2DELTA, the PSD activity is only slightly reduced, whereas in psd1DELTA total PSD activity is only 25% of wild type) [Wriessnegger 2009]
Localisation in Komagataella pastoris: mitochondrion (isoform PSD1) [Wriessnegger 2009]
Names used in Komagataella pastoris: PSD1 (isoform) [Wriessnegger 2009]; Psd1p (isoform) [Wriessnegger 2009]; PSD2 (isoform) [Wriessnegger 2009]; Psd2p (isoform) [Wriessnegger 2009]

Protein in Tetrahymena pyriformis: studied in [Warner 1975a]
Substrates and products in Tetrahymena pyriformis: Phosphatidyl-L-serine -> Phosphatidylethanolamine + CO2 (activity towards natural phosphatidylserine is greater than towards saturated phosphatidylserine) [Warner 1975a]
Inhibitors (-) in Tetrahymena pyriformis: Triton X-100 (effect is related to the molar ratio of triton to phospholipid) [Warner 1975a]
KM in Tetrahymena pyriformis: 0.4 mM for phosphatidylserine (natural) [Warner 1975a]; 1.5 mM for phosphatidylserine (saturated) [Warner 1975a]
Localisation in Tetrahymena pyriformis: membrane [Warner 1975a]
Thermal stability in Tetrahymena pyriformis: 22 °C (stable in presence of phosphatidylserine, 75% loss of activity in presence of Triton without phosphatidylserine present) [Warner 1975a]

Protein in Trypanosoma brucei: Tb09.211.1610 (Q38DZ5) [Farine 2017]
Function in Trypanosoma brucei: physiological function (after 4 days of gene silencing, procyclic forms of Trypanosoma brucei show a growth defect compared to control parasites, while growth of PSD-depleted bloodstream forms is only slightly affected. In both life cycle forms, down-regulation of TbPSD leads to mitochondrial fragmentation and a decrease in ATP production via oxidative phosphorylation of more than 75% in PSD-depleted mitochondria) [Farine 2017]
Localisation in Trypanosoma brucei: mitochondrion [Farine 2017]
Post-translational modification in Trypanosoma brucei: proteolytic modification (presence of a putative proteolytic PSD cleavage recognition motif, WGSS, amino acids 316-319) [Farine 2017]
Variants in Trypanosoma brucei: S318A (mutation in putative cleavage motif, inhibits processing of the proenzyme. Mutant corrextly localizes to the mitochondrion) [Farine 2017]
Names used in Trypanosoma brucei: Tb927.9.10080 [Farine 2017]

Protein in Salmonella enterica subsp. enterica serovar Typhimurium: studied in [Bell 1971, Dutt 1977]
Natural substrates and products in Salmonella enterica subsp. enterica serovar Typhimurium: enzyme of the phospholipid metabolism [Bell 1971]
Substrates and products in Salmonella enterica subsp. enterica serovar Typhimurium: Phosphatidyl-L-serine -> Phosphatidylethanolamine + CO2 [Bell 1971, Dutt 1977]
Localisation in Salmonella enterica subsp. enterica serovar Typhimurium: membrane (high activity in cytoplasmic membrane and low activity in outer membrane of the cell envelope) [Bell 1971]; cell envelope [Dutt 1977]

Protein in Schizosaccharomyces pombe: studied in [Luo 2009]
Substrates and products in Schizosaccharomyces pombe: Phosphatidyl-L-serine -> Phosphatidylethanolamine + CO2 [Luo 2009]
Function in Schizosaccharomyces pombe: malfunction (mutants carrying deletions in any one or two psd genes are viable in complex rich medium and synthetic defined minimal medium. However, mutants carrying deletions in all three psd genes (psd1-3DELTA mutants) grow slowly in rich medium and are inviable in minimal medium. psd1-3_DELTAcells appear morphologically indistinguishable from wild type cells in medium supplemented with ethanolamine, but when cultured in nonsupplemented medium, they produce high frequencies of abnormally shaped cells as well as cells exhibiting severe septation defects, including multiple, mispositioned, deformed, and misoriented septa.) [Luo 2009]; physiological function (the psd1, psd2, and psd3 gene products share overlapping functions essential for the normal growth of Schizosaccharomyces pombe cells) [Luo 2009]
Names used in Schizosaccharomyces pombe: PSD [Luo 2009]

References:
[Bell 1971] Bell, R.M.; Mavis, R.D.; Osborn, M.J.; Vagelos, P.R. Enzymes of phospholipid metabolism: localization in the cytoplasmic and outer membrane of the cell envelope of Escherichia coli and Salmonella typhimurium (1971), Biochim. Biophys. Acta, 249, 628-635.
[Suda 1974] Suda, T.; Matsuda, M. Studies on decarboxylation of phosphatidylserine (1974), Biochim. Biophys. Acta, 369, 331-337.
[Warner 1975a] Warner, T.G.; Dennis, E.A. Phosphatidylserine decarboxylase: analysis of its action towards unsaturated and saturated phosphatidylserine and the effect of Triton X-100 on activity (1975), Arch. Biochem. Biophys., 167, 761-768.
[Dutt 1977] Dutt, A.; Dowhan, W. Intracellular distribution of enzymes of phospholipid metabolism in several gram-negative bacteria (1977), J. Bacteriol., 132, 159-165.
[Igarashi 1995] Igarashi, K.; Kaneda, M.; Yamaji, A.; Saido, T.C.; Kikkawa, U.; Ono, Y.; Inoue, K.; Umeda, M. A novel phosphatidylserine-binding peptide motif defined by an anti-idiotypic monoclonal antibody (1995), J. Biol. Chem., 270, 29075-29078.
[Silber 1981] Silber, P.; Borie, R.P.; Mikowski, E.J.; Goldfine, H. Phospholipid biosynthesis in some anaerobic bacteria (1981), J. Bacteriol., 147, 57-61.
[Percy 1983] Percy, A.K.; Moore, J.F.; Carson, M.A.; Waechter, C.J. Characterization of brain phosphatidylserine decarboxylase: localization in the mitochondrial inner membrane (1983), Arch. Biochem. Biophys., 223, 484-494.
[Zborowski 1983] Zborowski, J.; Dygas, A.; Wojtczak, L. Phosphatidylserine decarboxylase is located on the external side of the inner mitochondrial membrane (1983), FEBS Lett., 157, 179-182.
[Verma 1985] Verma, J.N.; Goldfine, H. Phosphatidylserine decarboxylase from Clostridium butyricum (1985), J. Lipid Res., 26, 610-616.
[Kuge 1996] Kuge, O.; Saito, K.; Kojima, M.; Akamatsu, Y.; Nishijima, M. Post-translational processing of the phosphatidylserine decarboxylase gene product in Chinese hamster ovary cells (1996), Biochem. J., 319, 33-38.
[Voelker 1997] Voelker, D.R. Phosphatidylserine decarboxylase (1997), Biochim. Biophys. Acta, 1348, 236-244.
[Dowhan 1997] Dowhan, W. Phosphatidylserine decarboxylases: pyruvoyl-dependent enzymes from bacteria to mammals (1997), Methods Enzymol., 280, 81-88.
[Baunaure 2004] Baunaure, F.; Eldin, P.; Cathiard, A.M.; Vial, H. Characterization of a non-mitochondrial type I phosphatidylserine decarboxylase in Plasmodium falciparum (2004), Mol. Microbiol., 51, 33-46.
[Rontein 2003] Rontein, D.; Wu, W.I.; Voelker, D.R.; Hanson, A.D. Mitochondrial phosphatidylserine decarboxylase from higher plants. Functional complementation in yeast, localization in plants, and overexpression in Arabidopsis (2003), Plant Physiol., 132, 1678-1687.
[Steenbergen 2005] Steenbergen, R.; Nanowski, T.S.; Beigneux, A.; Kulinski, A.; Young, S.G.; Vance, J.E. Disruption of the phosphatidylserine decarboxylase gene in mice causes embryonic lethality and mitochondrial defects (2005), J. Biol. Chem., 280, 40032-40040.
[Bleijerveld 2007] Bleijerveld, O.B.; Brouwers, J.F.; Vaandrager, A.B.; Helms, J.B.; Houweling, M. The CDP-ethanolamine pathway and phosphatidylserine decarboxylation generate different phosphatidylethanolamine molecular species (2007), J. Biol. Chem., 282, 28362-28372.
[Forbes 2007] Forbes, C.D.; Toth, J.G.; Ozbal, C.C.; Lamarr, W.A.; Pendleton, J.A.; Rocks, S.; Gedrich, R.W.; Osterman, D.G.; Landro, J.A.; Lumb, K.J. High-throughput mass spectrometry screening for inhibitors of phosphatidylserine decarboxylase (2007), J. Biomol. Screen., 12, 628-634.
[Nerlich 2007] Nerlich, A.; von Orlow, M.; Rontein, D.; Hanson, A.D.; Doermann, P. Deficiency in phosphatidylserine decarboxylase activity in the psd1 psd2 psd3 triple mutant of Arabidopsis affects phosphatidylethanolamine accumulation in mitochondria (2007), Plant Physiol., 144, 904-914.
[Larsson 2006] Larsson, K.E.; Nystroem, B.; Liljenberg, C. A phosphatidylserine decarboxylase activity in root cells of oat (Avena sativa) is involved in altering membrane phospholipid composition during drought stress acclimation (2006), Plant Physiol. Biochem., 44, 211-219.
[Vences-Guzman 2008] Vences-Guzman, M.A.; Geiger, O.; Sohlenkamp, C. Sinorhizobium meliloti mutants deficient in phosphatidylserine decarboxylase accumulate phosphatidylserine and are strongly affected during symbiosis with alfalfa (2008), J. Bacteriol., 190, 6846-6856.
[Vance 2008] Vance, J.E. Phosphatidylserine and phosphatidylethanolamine in mammalian cells: two metabolically related aminophospholipids (2008), J. Lipid Res., 49, 1377-1387.
[Luo 2009] Luo, J.; Matsuo, Y.; Gulis, G.; Hinz, H.; Patton-Vogt, J.; Marcus, S. Phosphatidylethanolamine is required for normal cell morphology and cytokinesis in the fission yeast Schizosaccharomyces pombe (2009), Eukaryot. Cell, 8, 790-799.
[Wriessnegger 2009] Wriessnegger, T.; Sunga, A.J.; Cregg, J.M.; Daum, G. Identification of phosphatidylserine decarboxylases 1 and 2 from Pichia pastoris (2009), FEMS Yeast Res., 9, 911-922.
[Chen 2010] Chen, Y.L.; Montedonico, A.E.; Kauffman, S.; Dunlap, J.R.; Menn, F.M.; Reynolds, T.B. Phosphatidylserine synthase and phosphatidylserine decarboxylase are essential for cell wall integrity and virulence in Candida albicans (2010), Mol. Microbiol., 75, 1112-1132.
[Hoerl 2011] Hoerl, G.; Wagner, A.; Cole, L.K.; Malli, R.; Reicher, H.; Kotzbeck, P.; Koefeler, H.; Hoefler, G.; Frank, S.; Bogner-Strauss, J.G.; Sattler, W.; Vance, D.E.; Steyrer, E. Sequential synthesis and methylation of phosphatidylethanolamine promote lipid droplet biosynthesis and stability in tissue culture and in vivo (2011), J. Biol. Chem., 286, 17338-17350.
[Choi 2012] Choi, J.Y.; Augagneur, Y.; Ben Mamoun, C.; Voelker, D.R. Identification of gene encoding Plasmodium knowlesi phosphatidylserine decarboxylase by genetic complementation in yeast and characterization of in vitro maturation of encoded enzyme (2012), J. Biol. Chem., 287, 222-232.
[Gupta 2012] Gupta, N.; Hartmann, A.; Lucius, R.; Voelker, D.R. The obligate intracellular parasite Toxoplasma gondii secretes a soluble phosphatidylserine decarboxylase (2012), J. Biol. Chem., 287, 22938-22947.
[Hartmann 2014] Hartmann, A.; Hellmund, M.; Lucius, R.; Voelker, D.R.; Gupta, N. Phosphatidylethanolamine synthesis in the parasite mitochondrion is required for efficient growth but dispensable for survival of Toxoplasma gondii (2014), J. Biol. Chem., 289, 6809-6824.
[Khandelwal 2018] Khandelwal, N.; Sarkar, P.; Gaur, N.; Chattopadhyay, A.; Prasad, R. Phosphatidylserine decarboxylase governs plasma membrane fluidity and impacts drug susceptibilities of Candida albicans cells (2018), Biochim. Biophys. Acta, 1860, 2308-2319 .
[Choi 2015] Choi, J.Y.; Duraisingh, M.T.; Marti, M.; Ben Mamoun, C.; Voelker, D.R. From protease to decarboxylase the molecular metamorphosis of phosphatidylserine decarboxylase (2015), J. Biol. Chem., 290, 10972-10980 .
[Choi 2018] Choi, J.Y.; Surovtseva, Y.V.; Van Sickle, S.M.; Kumpf, J.; Bunz, U.H.F.; Ben Mamoun, C.; Voelker, D.R. A novel fluorescence assay for measuring phosphatidylserine decarboxylase catalysis (2018), J. Biol. Chem., 293, 1493-1503 .
[Farine 2017] Farine, L.; Jelk, J.; Choi, J.Y.; Voelker, D.R.; Nunes, J.; Smith, T.K.; Buetikofer, P. Phosphatidylserine synthase 2 and phosphatidylserine decarboxylase are essential for aminophospholipid synthesis in Trypanosoma brucei (2017), Mol. Microbiol., 104, 412-427 .
[Choi 2016] Choi, J.Y.; Kumar, V.; Pachikara, N.; Garg, A.; Lawres, L.; Toh, J.Y.; Voelker, D.R.; Ben Mamoun, C. Characterization of Plasmodium phosphatidylserine decarboxylase expressed in yeast and application for inhibitor screening (2016), Mol. Microbiol., 99, 999-1014 .
[Chen 2018] Chen, Y.; Humphries, B.; Brien, R.; Gibbons, A.; Chen, Y.; Qyli, T.; Haley, H.; Pirone, M.; Chiang, B.; Xiao, A.; Cheng, Y.; Luan, Y.; Zhang, Z.; Cong, J.; Luker, K.; Luker, G.; Yoon, E. Functional isolation of tumor-initiating cells using microfluidic-based migration identifies phosphatidylserine decarboxylase as a key regulator (2018), Sci. Rep., 8, 244 .